Molecular mechanism map of SAA1 involved in insulin resistance by activating the NFKB pathway
Silencing of SAA1 inhibits palmitate- or high-fat diet induced insulin resistance through suppression of the NF-κB pathway. Yong Wang, et al. Mol Med. 2019;25:17. PMC6503374, F6

Molecular mechanism map of SAA1 involved in insulin resistance by activating the NF-κB pathway. SAA1 mediates PA- or HFD-induced insulin resistance though the activation of the NF-κB pathway. In PA-or HFD-induced insulin resistance models, up-regulation of SAA1 could inhibit the activation of IRS1 signaling by activating the NF-κB pathway, which contributes to insulin resistance. The silencing of SAA1 or treatment with BAY 11–7082 (NF-κB inhibitor) can relieve PA- or HFD-induced insulin resistance by inhibiting the NF-κB signaling pathway and IRS1 signaling. SAA1, serum amyloid A protein 1; IRS1, insulin receptor substrate 1; NF-κB, nuclear factor-κB; PA, palmitate; HFD, high-fat diet

Automatic matches of the figure's words to Mus musculus gene names (unchecked): Saa1, Ty, Irs1
